MNXR143298: Phospholipase A2 (18:0/18:1(9Z)) (phosphatidylethanolamine)

Reaction: (9Z)-octadecenoate + 1-octadecanoyl-sn-glycero-3-phosphoethanolamine = Phosphatidylethanolamine (18:0/18:1(9Z)) + H2O
Not balanced or not checked.
Compounds:
- (9Z)-octadecenoate (MNXM1364393; chebi:30823), C18H33O2, charge -1, SMILES CCCCCCCC/C=C\CCCCCCCC(=O)[O-]
- 1-octadecanoyl-sn-glycero-3-phosphoethanolamine (MNXM722840; chebi:75036), C23H48NO7P, charge 0, SMILES CCCCCCCCCCCCCCCCCC(=O)OC[C@@H](O)COP(=O)([O-])OCC[NH3+]
- Phosphatidylethanolamine (18:0/18:1(9Z)) (MNXM146442; biggM:pe1801819Z)
- H2O (WATER; mnx:WATER), H2O, charge 0, SMILES [H]O[H]

The same reaction in each source database:
- BiGG PLA2PE_STC_OLE_c (Phospholipase A2 (18:0/18:1(9Z)) (phosphatidylethanolamine)): H+ + Octadecenoate (n-C18:1) + 1-Acyl-sn-glycero-3-phosphoethanolamine (n-C18:0) = H2O H2O + Phosphatidylethanolamine (18:0/18:1(9Z))
- BiGG PLPSA21801819Z (Phospholipase A2 (18:0/18:1(9Z))): H+ + 1-Acyl-sn-glycero-3-phosphoethanolamine (n-C18:0) + Octadecenoate (18:1(9Z)) = H2O H2O + Phosphatidylethanolamine (18:0/18:1(9Z))
